alanylglutamine
Homo sapiens, Comparative Toxicogenomics Database, MeSH C054122

Interactions in context:
- alanylglutamine inhibits the reaction [tcdA protein, Clostridium difficile results in increased activity of CASP8 protein] (PMID 16368960)

Effects on cell and tissue processes:
- alanylglutamine inhibits the reaction [tcdA protein, Clostridium difficile results in increased apoptotic process], in Cell Line, Intestinal Mucosa, Epithelial Cells (PMID 16368960)
